Impact of Hypoxia over Human Viral Infections and Key Cellular Processes
Impact of Hypoxia over Human Viral Infections and Key Cellular Processes. Antonia Reyes, et al. Int J Mol Sci. 2021 Aug;22(15):7954. PMC8347150, F3

Viral modulation of kinase-dependent hypoxia responses. Different kinase signaling cascades lead to the activation of HIF-1⍺. (A) The EBV latent membrane protein 1 (LMP-1), through CTAR-1, activates TRAF3, which activates the p44/p42 MAPK pathway and mediates the recruitment of ERK1/2/NF-κB to the promoter of the HIF-1A gene resulting in the induction of HIF-1⍺ transcription. (B) KHSV, through vGPCR is capable of inducing ERK1/2 and AKT signaling pathways, increasing HIF-1⍺. HPV type 16 oncoproteins E6 and E7 induce HIF-1⍺ protein accumulation by activating the ERK1/2 and PI3K/AKT pathways. (C) Hepatitis viruses have also been reported to have the capacity to activate kinases to upregulate HIF-1⍺. For instance, to promote HIF-1⍺ stabilization, HCV and the ORF3 protein of HEV can activate the PI3K/AKT pathway, while the ORF3 protein of HEV also induces ERK1/2-dependent phosphorylation of CBP/p300 to transactivate HIF-1⍺. Moreover, HCMV induces the upregulation of HIF-1⍺ stabilization through the viral chemokine receptor US28, by modulating a Gαq calcium/calmodulin-dependent protein kinase II (CaMKII). (D) To promote HIF-1⍺, HBV virus protein X (HBx) induces the nuclear translocation and activation of HIF-1⍺, by activating the MFK1/2 ERK pathway. On the other hand, HCMV may activate HIF-1α through the PI3K/AKT/mTOR pathway. Similarly, KHSV has been shown to upregulate vGPCR, and induce the paracrine activation of the alpha subunit of a Gq protein receptor, which promotes p38-dependent phosphorylation of the regulatory domain of HIF-1⍺ and its concomitant upregulation. EBV: Epstein–Barr virus; KHSV: Kaposi’s Sarcoma-associated herpesvirus; HPV: Human papillomavirus; HCV: Hepatitis C virus; HEV: Hepatitis E virus; HBV: Hepatitis B virus; HCMV: Human cytomegalovirus.

Text mining of the figure suggests these Homo sapiens genes: NFX1, MTOR, RHO
